MNXR200287: reaction in the MetaNetX namespace

Reaction: diphosphate + 1,3,6,7-tetrahydroxy-8-prenylxanthone + H(+) = dimethylallyl diphosphate + norathyriol
Mass and charge balanced.
Compounds:
- diphosphate (MNXM11; chebi:33019), HO7P2, charge -3, SMILES [H]OP(=O)([O-])OP(=O)([O-])[O-]
- 1,3,6,7-tetrahydroxy-8-prenylxanthone (MNXM1560014; metacycM:CPD-26325), C18H15O6, charge -1, SMILES CC(C)=CCC1=C(O)C(O)=CC2=C1C(=O)C1=C(O)C=C([O-])C=C1O2
- H(+) (MNXM1; mnx:PROTON), H, charge 1, SMILES [H+]
- dimethylallyl diphosphate (MNXM132; chebi:57623), C5H9O7P2, charge -3, SMILES CC(C)=CCOP(=O)([O-])OP(=O)([O-])[O-]
- norathyriol (MNXM13837; chebi:7622), C13H8O6, charge 0, SMILES O=C1C2=C(C=C(O)C(O)=C2)OC2=C1C(O)=CC(O)=C2
EC numbers: 2.5.1

The same reaction in each source database:
- MetaCyc RXN-23785: prenyl diphosphate + 1,3,6,7-tetrahydroxyxanthone => 1,3,6,7-tetrahydroxy-8-prenylxanthone + diphosphate
